43 reactions in ModelSEED biochemistry, ordered through shared intermediates.

1. H2O + NAD + D-Erythrose4-phosphate => NADH + 2 H+ + 4-Phosphoerythronate
  D-erythrose 4-phosphate:NAD+ oxidoreductase, rxn01331; EC 1.2.1.72; dG'0 -10.0 +/- 0.7 kcal/mol (eQuilibrator)
2. NAD + 4-Phosphoerythronate <=> NADH + H+ + 2-Oxo-3-hydroxy-4-phosphobutanoate
  4-phospho-D-erythronate:NAD+ 2-oxidoreductase, rxn02939; EC 1.1.1.290; dG'0 6.4 +/- 0.3 kcal/mol (eQuilibrator)
3. 2-Oxoglutarate + 4-(Phosphonooxy)-threonine <=> L-Glutamate + 2-Oxo-3-hydroxy-4-phosphobutanoate
  O-Phospho-4-hydroxy-L-threonine:2-oxoglutarate aminotransferase, rxn03445; EC 2.6.1.52; dG'0 -2.3 +/- 0.5 kcal/mol (eQuilibrator)
4. Pyridoxal phosphate + L-Glutamate => L-Glutamine + Glyceraldehyde3-phosphate + D-Ribulose5-phosphate
  R07456, rxn15678
5. L-Glutamine + Glyceraldehyde3-phosphate + D-Ribulose5-phosphate => 3 H2O + Phosphate + Pyridoxal phosphate + L-Glutamate + H+
  Pyridoxal 5-phosphate synthase, rxn05144
6. H2O + Pyridoxal phosphate => Phosphate + Pyridoxal
  pyridoxal-5'-phosphate phosphohydrolase, rxn00123; EC 3.1.3.74; dG'0 -2.9 +/- 0.5 kcal/mol (eQuilibrator)
7. ATP + Pyridoxal <=> ADP + Pyridoxal phosphate + H+
  ATP:pyridoxal 5'-phosphotransferase, rxn00124; EC 2.7.1.35; dG'0 -3.4 +/- 0.5 kcal/mol (eQuilibrator)
8. Pyruvate + Pyridoxamine phosphate <=> Pyridoxal phosphate + D-Alanine
  Pyridoxamine-5'-phosphate:2-oxoglutarate aminotransferase, rxn00848; EC 2.6.1.54; dG'0 -0.7 +/- 0.6 kcal/mol (eQuilibrator)
9. 2-Oxoglutarate + Pyridoxamine phosphate <=> Pyridoxal phosphate + D-Glutamate
  Pyridoxamine-5'-phosphate:2-oxoglutarate aminotransferase (D-glutamate-forming), rxn01154; EC 2.6.1.54; dG'0 -0.5 +/- 0.7 kcal/mol (eQuilibrator)
10. 2-Oxoglutarate + PM <=> D-Glutamate + Pyridoxal
  pyridoxamine:2-oxoglutarate aminotransferase, rxn04071; EC 2.6.1.54
11. NAD + Pyridoxal <=> NADH + H+ + 4-Pyridoxolactone
  Pyridoxal:NAD+ 4-oxidoreductase, rxn01248; EC 1.1.1.107
12. H2O + 4-Pyridoxolactone => H+ + 4-Pyridoxate
  4-Pyridoxolactone lactonohydrolase, rxn02145; EC 3.1.1.27
13. NAD + 4-Pyridoxate <=> NADH + H+ + 5-Formyl-3-hydroxy-2-methylpyridine-4-carboxylate
  R02993, rxn11565; EC 1.1.1.-; dG'0 6.9 +/- 0.3 kcal/mol (eQuilibrator)
14. 5-Formyl-3-hydroxy-2-methylpyridine-4-carboxylate => 3-Hydroxy-2-methylpyridine-4,5-dicarboxylate
  R04524, rxn03118
15. H+ + 3-Hydroxy-2-methylpyridine-4,5-dicarboxylate => CO2 + 3-Hydroxy-2-methylpyridine-5-carboxylate
  3-Hydroxy-2-methylpyridine-4,5-dicarboxylate 4-carboxy-lyase, rxn02477; EC 4.1.1.51
16. NADH + O2 + 3-Hydroxy-2-methylpyridine-5-carboxylate => NAD + 2-(Acetamidomethylene)succinate
  3-hydroxy-2-methylpyridine-5-carboxylate,NADH:oxygen oxidoreductase (decyclizing), rxn02427; EC 1.14.12.4
17. 2 H2O + H+ + 2-(Acetamidomethylene)succinate => CO2 + NH3 + Acetate + 4-Oxobutanoate
  2-(Acetamidomethylene)succinate amidohydrolase (deaminating, decarboxylating), rxn01205; EC 3.5.1.29
18. H2O + 4-(Phosphonooxy)-threonine => Phosphate + 4-Hydroxy-L-threonine
  O-Phospho-4-hydroxy-L-threonine phospho-lyase (adding water), rxn03446; EC 4.2.3.1; dG'0 -3.6 +/- 0.3 kcal/mol (eQuilibrator)
19. NAD + 4-(Phosphonooxy)-threonine <=> NADH + H+ + 2-Amino-3-oxo-4-phosphonooxybutyrate
  NAD-dependent threonine 4-phosphate dehydrogenase, rxn03951; EC 1.1.1.262; dG'0 5.5 +/- 0.3 kcal/mol (eQuilibrator)
20. H+ + 2-Amino-3-oxo-4-phosphonooxybutyrate => CO2 + 3-Amino-2-oxopropyl phosphate
  R07406, rxn05116; dG'0 -3.1 +/- 1.0 kcal/mol (Group contribution)
21. 1-deoxy-D-xylulose5-phosphate + 3-Amino-2-oxopropyl phosphate => 2 H2O + Phosphate + H+ + Pyridoxine phosphate
  pyridoxine 5'-phosphate synthase, rxn04070; EC 2.6.99.2
22. O2 + Pyridoxine phosphate => Pyridoxal phosphate + H2O2
  Pyridoxine 5-phosphate:oxygen oxidoreductase, rxn00209; EC 1.4.3.5
23. H2O + O2 + Pyridoxamine phosphate => NH3 + Pyridoxal phosphate + H2O2
  Pyridoxamine-5'-phosphate:oxygen oxidoreductase (deaminating), rxn00208; EC 1.4.3.5
24. NADP + Pyridoxol <=> NADPH + H+ + Pyridoxal
  Pyridoxine:NADP+ 4-oxidoreductase, rxn01249; EC 1.1.1.65; dG'0 5.2 +/- 3.1 kcal/mol (openTECR)
25. H2O + O2 + Pyridoxal => H2O2 + H+ + 4-Pyridoxate
  pyridoxal:oxygen 4-oxidoreductase, rxn11559; EC 1.2.3.1, 1.2.3.8
26. H2O + O2 + PM => NH3 + H2O2 + Pyridoxal
  Pyridoxamine:oxygen oxidoreductase (deaminating), rxn01251; EC 1.4.3.5
27. Pyruvate + PM <=> L-Alanine + Pyridoxal
  Pyridoxamine:pyruvate aminotransferase, rxn01253; EC 2.6.1.30; dG'0 -0.1 +/- 0.0 kcal/mol (openTECR)
28. Oxaloacetate + PM <=> L-Aspartate + Pyridoxal
  Pyridoxamine:oxaloacetate aminotransferase, rxn01254; EC 2.6.1.31
29. O2 + Pyridoxol => H2O2 + Pyridoxal
  Pyridoxine:oxygen oxidoreductase (deaminating), rxn01252; EC 1.1.3.12, 1.4.3.5
30. ATP + Pyridoxol <=> ADP + H+ + Pyridoxine phosphate
  ATP:pyridoxine 5'-phosphotransferase, rxn01396; EC 2.7.1.-, 2.7.1.35; dG'0 -2.1 +/- 0.6 kcal/mol (eQuilibrator)
31. H2O + Pyridoxine phosphate => Phosphate + Pyridoxol
  pyridoxine-5'-phosphate phosphohydrolase, rxn01398; EC 3.1.3.74; dG'0 -4.1 +/- 0.6 kcal/mol (eQuilibrator)
32. O2 + Pyridoxol => H2O2 + Isopyridoxal
  Primary alcohol:(acceptor) oxidoreductase, rxn01397; EC 1.1.99.9
33. Isopyridoxal + A <=> 5-Pyridoxolactone + AH2
  R05084, rxn06851
34. H2O + 5-Pyridoxolactone => H+ + 5-Pyridoxate
  R04593, rxn03149
35. NADPH + O2 + 5-Pyridoxate => NADP + 2-(Acetamidomethylene)-3-(hydroxymethyl)succinate
  5-pyridoxate,NADPH:oxygen oxidoreductase (decyclizing), rxn03139; EC 1.14.12.5, 1.14.13.241
36. 2 H2O + H+ + 2-(Acetamidomethylene)-3-(hydroxymethyl)succinate => CO2 + NH3 + Acetate + 2-(Hydroxymethyl)-4-oxobutanoate
  2-(Hydroxymethyl)-3-(acetamidomethylene)succinate amidohydrolase, rxn03048; EC 3.5.1.66
37. Pyridoxol => 4-Hydroxy-L-threonine + 1-Deoxy-D-xylulose
  R01913, rxn01400
38. ATP + PM <=> ADP + H+ + Pyridoxamine phosphate
  ATP:pyridoxal 5'-phosphotransferase, rxn01807; EC 2.7.1.35; dG'0 -2.6 +/- 0.7 kcal/mol (eQuilibrator)
39. H2O + Pyridoxamine phosphate => Phosphate + PM
  pyridoxamine-5'-phosphate phosphohydrolase, rxn01808; EC 3.1.3.74; dG'0 -3.7 +/- 0.7 kcal/mol (eQuilibrator)
40. NADPH + O2 + 3-Hydroxy-2-methylpyridine-5-carboxylate => NADP + 2-(Acetamidomethylene)succinate
  3-hydroxy-2-methylpyridine-5-carboxylate,NADPH:oxygen oxidoreductase (decyclizing), rxn02428; EC 1.14.12.4
41. Pyridoxol => 2-Oxobutyrate + Glycolaldehyde + Alanine
  R05840, rxn11664
42. Pyridoxol => L-Alanine + 2-Oxobutyrate + Glycolaldehyde
  R05840, rxn15553
43. Pyridoxol => 2-Oxobutyrate + D-Alanine + Glycolaldehyde
  R05840, rxn15554

The KEGG pathway above is Vitamin B6 metabolism.